Text mining of the figure suggests these Homo sapiens genes: ALOXE3, PNLIP, NCF2, GPX1, GPX2, GPX4, HLA-DMB, HCK, TGFBRAP1, PYCARD, IKZF3, BTK, LTC4S, APEX1, HSD17B4

Caption: Examples of representations for contextualizing disease associated genes. A pathway centric view of the network neighbourhood of ALOX5 from ReactomeViz, using the Cytoscape plug-in (left). A molecular network centric view using the GenMania Cytoscape plug-in (middle). A heterogeneous network, including proteins, pathways and diseases, constructed and displayed using Neo4j (right).
Paper: Navigating the disease landscape: knowledge representations for contextualizing molecular signatures. Mansoor Saqi, et al. Brief Bioinform. 2019 Mar;20(2):609-623. PMC6556902, Figure 1
Pathway figure: Examples of representations for contextualizing disease associated genes
